L-histidine degradation into L-glutamate in Bartonella henselae (strain ATCC 49882 / DSM 28221 / CCUG 30454 / Houston 1) (Rochalimaea henselae)

Class: Amino-acid degradation

Sub-pathway: N-formimidoyl-L-glutamate from L-histidine
Step 1 of 3: Histidine ammonia-lyase, gene hutH (BH06500), UniProt Q6G3U8, EC 4.3.1.3
  L-histidine = trans-urocanate + NH4(+) [RHEA:21232]
  Location: Cytoplasm
  Evidence for the pathway: by sequence model
